# Htr1b
Organism: Mus musculus
Protein name: 5-hydroxytryptamine receptor 1B

Ligands in cell-cell communication lists:
- Tph1 (Tryptophan 5-hydroxylase 1): listed by Cain 2020, LIANA mouse consensus, NicheNet v1, OmniPath ligrecextra; stimulation; PMID 32196115, 10953292
- S100a10 (Protein S100-A10): listed by ConnectomeDB2025, LIANA mouse consensus; PMID 19211900
- 5-HT-DOPA (made or released through Ddc): listed by CellChatDB v2; SerotoninDopamin signalling; non-protein signaling
- 5HT (made or released through Tph1+Tph2+Ddc+Slc18a1+Slc18a2): listed by NeuronChatDB; Neurotransmitter
- Agt (Angiotensinogen): listed by NicheNet v1; predicted
- Anxa1 (Annexin A1): listed by NicheNet v1; predicted
- Apln (Apelin): listed by NicheNet v1; predicted
- App (Amyloid-beta precursor protein): listed by NicheNet v1; predicted
- C3 (Complement C3): listed by NicheNet v1; predicted
- Ccl19 (C-C motif chemokine 19): listed by NicheNet v1; predicted
- Ccl20 (C-C motif chemokine 20): listed by NicheNet v1; predicted
- Ccl21a (C-C motif chemokine 21a): listed by NicheNet v1; predicted
- Ccl25 (C-C motif chemokine 25): listed by NicheNet v1; predicted
- Ccl28 (C-C motif chemokine 28): listed by NicheNet v1; predicted
- Ccl5 (C-C motif chemokine 5): listed by NicheNet v1; predicted
- Cort (Cortistatin): listed by NicheNet v1; predicted
- Cxcl1 (Growth-regulated alpha protein): listed by NicheNet v1; predicted
- Cxcl10 (C-X-C motif chemokine 10): listed by NicheNet v1; predicted
- Cxcl11 (C-X-C motif chemokine 11): listed by NicheNet v1; predicted
- Cxcl12 (Stromal cell-derived factor 1): listed by NicheNet v1; predicted
- Cxcl13 (C-X-C motif chemokine 13): listed by NicheNet v1; predicted
- Cxcl16 (C-X-C motif chemokine 16): listed by NicheNet v1; predicted
- Cxcl2 (C-X-C motif chemokine 2): listed by NicheNet v1; predicted
- Cxcl5 (C-X-C motif chemokine 5): listed by NicheNet v1; predicted
- Cxcl9 (C-X-C motif chemokine 9): listed by NicheNet v1; predicted
- Gal (Galanin peptides): listed by NicheNet v1; predicted
- Gm13306: listed by NicheNet v1; predicted
- Hc: listed by NicheNet v1; predicted
- Hebp1 (Heme-binding protein 1): listed by NicheNet v1; predicted
- Insl5 (Insulin-like peptide INSL5): listed by NicheNet v1; predicted
- Kng1 (Kininogen-1): listed by NicheNet v1; predicted
- Nms (Neuromedin-S): listed by NicheNet v1; predicted
- Nmu (Neuromedin-U): listed by NicheNet v1; predicted
- Npb (Neuropeptide B): listed by NicheNet v1; predicted
- Npw: listed by NicheNet v1; predicted
- Npy (Pro-neuropeptide Y): listed by NicheNet v1; predicted
- Pdyn (Proenkephalin-B): listed by NicheNet v1; predicted
- Penk (Proenkephalin-A): listed by NicheNet v1; predicted
- Pf4 (Platelet factor 4): listed by NicheNet v1; predicted
- Pmch (Pro-MCH): listed by NicheNet v1; predicted
- Pnoc (Prepronociceptin): listed by NicheNet v1; predicted
- Pomc (Pro-opiomelanocortin): listed by NicheNet v1; predicted
- Ppbp: listed by NicheNet v1; predicted
- Ppy (Pancreatic polypeptide prohormone): listed by NicheNet v1; predicted
- Pyy (Peptide YY): listed by NicheNet v1; predicted
- Rln3 (Relaxin-3): listed by NicheNet v1; predicted
- Saa1 (Serum amyloid A-1 protein): listed by NicheNet v1; predicted
- Serotonin: listed by MEBOCOST; metabolite receptor; PMID 28555718, 29860743, 23964727, 24074042
- Sst (Somatostatin): listed by NicheNet v1; predicted
- Tph1+Slc18a1: listed by CellChatDB v2; 5-HT signalling; non-protein signaling; PMID 23328530
- Tph1+Slc18a2: listed by CellChatDB v2; 5-HT signalling; non-protein signaling; PMID 23328530
- Tph1+Slc6a4: listed by CellChatDB v2; 5-HT signalling; non-protein signaling; PMID 23328530
- Tph2+Slc18a1: listed by CellChatDB v2; 5-HT signalling; non-protein signaling; PMID 23328530
- Tph2+Slc18a2: listed by CellChatDB v2; 5-HT signalling; non-protein signaling; PMID 23328530
- Tph2+Slc6a4: listed by CellChatDB v2; 5-HT signalling; non-protein signaling; PMID 23328530
- Tryptamine: listed by MEBOCOST; metabolite receptor